2-hydroxybutyrate:NAD+ oxidoreductase
KEGG reaction R01000

Equation:
2-Hydroxybutanoic acid + NAD+ <=> 2-Oxobutanoate + NADH + H+

Compounds:
- NAD+ (C00003, C21H28N7O14P2)
- NADH (C00004, C21H29N7O14P2)
- H+ (C00080, H)
- 2-Oxobutanoate (C00109, C4H6O3)
- 2-Hydroxybutanoic acid (C05984, C4H8O3)

Substrate-product pairs:
- NAD+ / NADH (RC00001)
- 2-Oxobutanoate / 2-Hydroxybutanoic acid (RC00031)

Pathways:
- Propanoate metabolism (map00640)

Enzymes:
- L-lactate dehydrogenase (EC 1.1.1.27)

Orthologs:
- L-lactate dehydrogenase (LDH, ldh, K00016): human LDHAL6A, LDHA, LDHB, LDHC, LDHAL6B; Arabidopsis AT4G17260

Cross-references:
- RHEA: 36374
